Relations of Homo sapiens NCOR1 in Comparative Toxicogenomics Database, through Pathway Commons
Gene-to-gene relations here were derived automatically, often by joining two papers through a shared chemical. They need not mean that one gene acts on the other.

NCOR1 changes the state of AR [PMID 17804755]; HNF4A [PMID 20371703]; VDR [PMID 20371703].
NCOR1 controls expression of CYP24A1 [PMID 20371703]; CYP7A1 [PMID 20371703]; SRI [PMID 33930463].
NCOR1 has its expression controlled by INS [PMID 28628672].
NCOR1 has its state changed by ADIPOQ [PMID 17157789, 17872375, 19081562, 19698761, 19858209, 20696891 and 3 more]; AGL [PMID 24700805, 33930463]; AHR [PMID 8738555, 33930463]; AKR1C3 [PMID 16648561, 17157789, 17872375, 19010312, 19698761, 19858209 and 5 more]; AR [PMID 15308689]; BMP15 [PMID 17157789, 17872375, 19698761, 19858209, 20696891, 22366471 and 3 more]; BMP2 [PMID 17157789, 17872375, 19698761, 19858209, 20696891, 23313114 and 3 more]; CD247 [PMID 19106115, 20371703, 22466564, 24792400]; CD28 [PMID 19106115, 20371703, 22466564, 24792400]; CD3D [PMID 19106115, 20371703, 22466564, 24792400]; CD3E [PMID 19106115, 20371703, 22466564, 24792400]; CD3G [PMID 19106115, 20371703, 22466564, 24792400]; CGA [PMID 17157789, 17872375, 19501113, 19698761, 19858209, 20378682 and 5 more]; CGB3 [PMID 8263139, 16648561, 17157789, 17872375, 18191855, 19368227 and 10 more]; CGB5 [PMID 8263139, 16648561, 17157789, 17872375, 18191855, 19368227 and 10 more]; CGB8 [PMID 8263139, 16648561, 17157789, 17872375, 18191855, 19368227 and 10 more]; COMT [PMID 15288375, 17157789, 17872375, 19698761, 19858209, 20696891 and 3 more]; CYP19A1 [PMID 9435150, 16024248, 16030167, 16054388, 16569475, 17157789 and 11 more]; CYP1A1 [PMID 17157789, 17872375, 19698761, 19858209, 20696891, 25725483 and 3 more]; CYP27B1 [PMID 16494812, 19106115, 20371703, 21542014, 22466564, 26704532]; CYP2C19 [PMID 9714305, 17157789, 17872375, 19698761, 19858209, 20696891 and 3 more]; DEK [PMID 28558019, 33930463]; DIO1 [PMID 16131326, 16935842, 17105838, 21565810, 22227104, 23397585]; DIO2 [PMID 22227104, 23397585, 26004626]; DIO3 [PMID 22227104, 23397585].
NCOR1 has its state changed by ESR1 [PMID 16061840, 17157789, 17872375, 19698761, 19858209, 20696891 and 5 more]; ESRRA [PMID 17157789, 17872375, 19698761, 19858209, 20351196, 20696891 and 3 more]; FAM66C [PMID 33930463, 34418280]; FGF21 [PMID 15902306, 33930463]; FGF23 [PMID 15264182, 15917335, 16020653, 19106115, 20371703, 22466564]; FGF8 [PMID 17157789, 17872375, 19698761, 19858209, 20696891, 25725483 and 2 more]; FGF9 [PMID 17157789, 17872375, 19698761, 19858209, 20696891, 22798350 and 3 more]; FLG [PMID 20123618, 24380925]; FSHB [PMID 8263139, 16648561, 17028438, 17157789, 17872375, 18535249 and 20 more]; G3BP1 [PMID 33930463, 35945655]; GC [PMID 6894152, 19106115, 20371703, 22466564]; GDF9 [PMID 17157789, 17872375, 19698761, 19858209, 20696891, 22366471 and 3 more]; GH1 [PMID 17311540, 17324600, 22227104]; HNF1B [PMID 32623698, 33930463]; HSD11B1 [PMID 21453287, 22291955]; HSD17B1 [PMID 16054388, 17157789, 17872375, 18855374, 19698761, 19858209 and 4 more]; HSD17B12 [PMID 16166196, 17157789, 17280614, 17641292, 17872375, 19698761 and 5 more]; HSD17B2 [PMID 16054388, 17157789, 17872375, 19698761, 19858209, 20696891 and 3 more]; HSD17B4 [PMID 16054388, 17157789, 17872375, 19698761, 19858209, 20696891 and 3 more]; HSD17B7 [PMID 16054388, 17157789, 17872375, 19698761, 19858209, 20696891 and 3 more]; IGF1 [PMID 17157789, 17656051, 17872375, 19081562, 19698761, 19858209 and 11 more]; IGF2 [PMID 17157789, 17872375, 19698761, 19858209, 20696891, 24055520 and 3 more]; INS [PMID 3511099, 7956951, 8725009, 8895337, 9589670, 11162573 and 20 more]; ITGB3 [PMID 22227104]; KCND2 [PMID 33930463, 34418280].
NCOR1 has its state changed by LHB [PMID 8263139, 16648561, 17157789, 17872375, 19394185, 19698761 and 6 more]; LPL [PMID 20628023, 33930463]; MIR23B [PMID 33930463, 34418280]; NAMPT [PMID 17157789, 17872375, 19698761, 19858209, 20696891, 23315983 and 3 more]; NAT2 [PMID 33930463]; NR0B2 [PMID 22062806, 33930463]; NR1I2 [PMID 24204015, 26616219, 33930463]; NUPR1 [PMID 16822955, 33930463]; OGA; PKM [PMID 22574221, 33930463]; PON2 [PMID 16185677, 33930463]; PPARA [PMID 20404010, 33930463]; PPARG [PMID 32623698, 33930463]; PRL [PMID 2943108, 12650681, 16648561, 17157789, 17872375, 19698761 and 5 more]; PTH [PMID 15891005, 19106115, 20371703, 22466564]; RBP4 [PMID 31228551, 33930463]; RETN [PMID 14671216, 33930463]; RNASEL [PMID 24651439, 33930463]; SGK2 [PMID 24204015, 33930463]; SLC2A1 [PMID 21265952, 23615963, 33930463]; SLC5A1 [PMID 23927891, 33930463]; SLCO1B1 [PMID 16534140, 22022402, 22466564]; SLCO1B3 [PMID 16534140, 22466564]; SRC [PMID 22227104]; SULT1E1 [PMID 17157789, 17872375, 19698761, 19858209, 20696891, 25725483 and 2 more].
NCOR1 has its state changed by SULT2A1 [PMID 22466564]; TGFB1 [PMID 17157789, 17872375, 18635743, 19698761, 19858209, 20696891 and 3 more]; TNF [PMID 7956951, 16030167, 17157789, 17872375, 19698761, 19858209 and 6 more]; YWHAZ [PMID 33930463, 35945655].
NCOR1 is affected by 17beta-estradiol [PMID 17157789, 17872375, 19698761, 19858209, 20696891, 25725483 and 3 more]; 17beta-hydroxy-17-methylestra-4,9,11-trien-3-one [PMID 28751236]; 17beta-hydroxy-5alpha-androstan-3-one [PMID 16648561]; 2-(2-amino-3-methoxyphenyl)chromen-4-one [PMID 22227104]; 3,3',5,5'-tetraiodothyroacetic acid [PMID 22227104]; 3,3',5-triiodo-L-thyronine [PMID 22227104]; 3-isobutyl-1-methyl-7H-xanthine [PMID 28628672]; 4,4'-sulfonyldiphenol [PMID 28628672, 29389661]; CGP 52608 [PMID 28238834]; Dicyclohexyl phthalate [PMID 34851150]; FR900359 [PMID 37730182]; Glucose [PMID 33930463]; N-benzyloxycarbonyl-L-leucyl-L-leucyl-L-leucinal [PMID 15857753]; PP2 [PMID 22227104]; Phosphorus [PMID 17715259]; Thyroxine [PMID 22227104]; U0126 [PMID 20371703]; Vitamin E [PMID 19244175]; acrolein [PMID 32699268]; afimoxifene [PMID 19858209]; all-trans-retinoic acid [PMID 17312396]; alpha-pinene [PMID 32699268]; alpha-tocotrienol [PMID 15269186]; aristolochic acid A [PMID 33212167]; arsenite(3-) [PMID 31646340].
NCOR1 is affected by benzo[a]pyrene [PMID 27901495]; benzo[a]pyrene diol epoxide I [PMID 19150397]; beta-tocotrienol [PMID 15269186]; bisphenol A [PMID 22214767, 22227104, 25725483, 27182052, 28505145, 28751236 and 2 more]; butanal [PMID 26079696]; cadmium atom [PMID 31646340]; caffeine [PMID 35688186]; calcitriol [PMID 19106115, 20371703, 22466564]; cannabidiol [PMID 31801206]; carbamazepine [PMID 25979313]; chenodeoxycholic acid [PMID 22291955]; cisplatin [PMID 27594783]; coumarin [PMID 35688186]; crocidolite asbestos [PMID 23634900]; cyclosporin A [PMID 27989131]; cyproterone acetate [PMID 15308689, 28751236]; delta-tocotrienol [PMID 15269186]; dexamethasone [PMID 28628672]; dicrotophos [PMID 28302478]; doxorubicin [PMID 29803840]; enzyme inhibitor [PMID 23301498]; fulvestrant [PMID 20696891, 31601247, 31646340]; geraniol [PMID 27683099]; hexadecanoic acid [PMID 28073184]; hydralazine [PMID 17183730].
NCOR1 is affected by indometacin [PMID 28628672]; irinotecan [PMID 18927307]; ivermectin [PMID 32959892]; lithocholic acid [PMID 22466564]; mifepristone [PMID 15308689]; mono(2-ethylhexyl) phthalate [PMID 20123618]; okadaic acid [PMID 17312396]; ozone [PMID 32699268]; paracetamol [PMID 21420995, 22230336]; paricalcitol [PMID 17715259]; pirinixic acid [PMID 20123618]; quercetin [PMID 35688186]; rifampicin [PMID 22214767]; sarin [PMID 19522546]; sunitinib [PMID 31533062]; tamoxifen [PMID 17157789, 19858209, 20696891, 23665804]; valproic acid [PMID 17183730, 17963808, 21427059, 23179753, 25979313, 28001369 and 3 more]; volatile organic compound [PMID 32699268].
NCOR1 is in a complex with AR; CDKN1A; CYP24A1; CYP7A1; ESR1; HOXB9; HOXC6; IGF1; KLK3; NR1I2; NR1I3; PPARA; PTGS2; RORA; SLC51A; SRI; TFF1; TFF2; THRB; VDR.